UBE2B (ubiquitin-conjugating enzyme E2B)
Signalling relations curated in SPIKE. Organism: Homo sapiens.

- Member of: RAD18-UBE2B (complex)
- Upstream: CHEK1 activates (+) the regulation of PCNA by RAD18-UBE2B by physical interaction, acting on UBE2B [Yang 2009, PMID 19158510] [Dai 2010, PMID 20068082]
- Upstream: CLSPN activates (+) the regulation of PCNA by RAD18-UBE2B by physical interaction, acting on UBE2B [Yang 2008, PMID 18451105]
- Interacts with: UBR3 (Y2H) [PMID 19549727]; RAD18 (Y2H) [PMID 19549727, 20971043]; UBC [PMID 10388568]; UNC119 (IP) [PMID 16169070]; UBR4 (Y2H) [PMID 19549727]; CRMP1 (IP) [PMID 16169070]; UBR1 (IP) [PMID 16169070]; MED31 (IP) [PMID 16169070]